EC 4.2.99.20: 2-succinyl-6-hydroxy-2,4-cyclohexadiene-1-carboxylate synthase (BRENDA)
Reaction: 5-enolpyruvoyl-6-hydroxy-2-succinylcyclohex-3-ene-1-carboxylate = (1R,6R)-6-hydroxy-2-succinylcyclohexa-2,4-diene-1-carboxylate + pyruvate
Class: Lyases > Carbon-oxygen lyases > Other carbon-oxygen lyases
Synonyms: (1R,6R)-2-succinyl-6-hydroxy-2,4-cyclohexadiene-1-carboxylate synthase, MenH, SHCHC, SHCHC synthase, YfbB
BRENDA pathways: vitamin K metabolism
KEGG pathways: Biosynthesis of secondary metabolites; Ubiquinone and other terpenoid-quinone biosynthesis
MetaCyc pathways: 2-carboxy-1,4-naphthoquinol biosynthesis

Jiang, M.; Cao, Y.; Guo, Z.F.; Chen, M.; Chen, X.; Guo, Z. Menaquinone biosynthesis in Escherichia coli: identification of 2-succinyl-5-enolpyruvyl-6-hydroxy-3-cyclohexene-1-carboxylate as a novel intermediate and re-evaluation of MenD activity (2007), Biochemistry, 46, 10979-10989.
Organisms: Escherichia coli K-12
Natural substrates and products: 5-enolpyruvoyl-6-hydroxy-2-succinyl-cyclohex-3-ene-1-carboxylate -> (1R,6R)-6-hydroxy-2-succinylcyclohexa-2,4-diene-1-carboxylate + pyruvate (the enzyme is involved in biosynthesis of vitamin K2 (manoquinone). Under basic conditions, the product can spontaneously lose pyruvate to form (1R,6R)-6-hydroxy-2-succinylcyclohexa-2,4-diene-1-carboxylate)
Substrates and products: 5-enolpyruvoyl-6-hydroxy-2-succinyl-cyclohex-3-ene-1-carboxylate -> (1R,6R)-6-hydroxy-2-succinylcyclohexa-2,4-diene-1-carboxylate + pyruvate
Names used: SHCHC synthase

Jiang, M.; Chen, X.; Guo, Z.F.; Cao, Y.; Chen, M.; Guo, Z. Identification and characterization of (1R,6R)-2-succinyl-6-hydroxy-2,4-cyclohexadiene-1-carboxylate synthase in the menaquinone biosynthesis of Escherichia coli (2008), Biochemistry, 47, 3426-3434.
Organisms: Escherichia coli
Natural substrates and products: 5-enolpyruvoyl-6-hydroxy-2-succinyl-cyclohex-3-ene-1-carboxylate -> (1R,6R)-6-hydroxy-2-succinylcyclohexa-2,4-diene-1-carboxylate + pyruvate (step in menaquinone biosynthesis)
Substrates and products: 2-succinyl-5-enolpyruvyl-6-hydroxy-3-cyclohexene-1-carboxylate -> (1R,6R)-2-succinyl-6-hydroxy-2,4-cyclohexadiene-1-carboxylate + pyruvate (assay at 37°C, pH 7.0); 5-enolpyruvoyl-6-hydroxy-2-succinyl-cyclohex-3-ene-1-carboxylate -> (1R,6R)-6-hydroxy-2-succinylcyclohexa-2,4-diene-1-carboxylate + pyruvate
Metals and ions: SHCHC synthase activity of MenH is not affected by the addition of a divalent ion (1 mM of Mg2+, Ba2+, Mn2+, Ca2+, Co2+, or Ni2+)
KM: 0.0083 mM for 5-enolpyruvoyl-6-hydroxy-2-succinyl-cyclohex-3-ene-1-carboxylate (pH 7.0, 37°C); 0.0083 mM for 2-succinyl-5-enolpyruvyl-6-hydroxy-3-cyclohexene-1-carboxylate (wild-type at 37°C); 0.0086 mM for 5-enolpyruvoyl-6-hydroxy-2-succinyl-cyclohex-3-ene-1-carboxylate (25°C, mutant enzyme H232A); 0.0086 mM for 2-succinyl-5-enolpyruvyl-6-hydroxy-3-cyclohexene-1-carboxylate (mutant H232A); 0.0101 mM for 2-succinyl-5-enolpyruvyl-6-hydroxy-3-cyclohexene-1-carboxylate (wild-type at 25°C); 0.0191 mM for 5-enolpyruvoyl-6-hydroxy-2-succinyl-cyclohex-3-ene-1-carboxylate (25°C, wild-type enzyme); 0.028 mM for 5-enolpyruvoyl-6-hydroxy-2-succinyl-cyclohex-3-ene-1-carboxylate (25°C, mutant enzyme S86A); 0.028 mM for 2-succinyl-5-enolpyruvyl-6-hydroxy-3-cyclohexene-1-carboxylate (mutant S86A at 25°C); 0.118 mM for 5-enolpyruvoyl-6-hydroxy-2-succinyl-cyclohex-3-ene-1-carboxylate (25°C, mutant enzyme D210A); 0.118 mM for 2-succinyl-5-enolpyruvyl-6-hydroxy-3-cyclohexene-1-carboxylate (mutant D210A at 25°C)
kcat: 0.18 s-1 for 5-enolpyruvoyl-6-hydroxy-2-succinyl-cyclohex-3-ene-1-carboxylate (25°C, mutant enzyme D210A); 0.29 s-1 for 5-enolpyruvoyl-6-hydroxy-2-succinyl-cyclohex-3-ene-1-carboxylate (25°C, mutant enzyme S86A); 5.8 s-1 for 5-enolpyruvoyl-6-hydroxy-2-succinyl-cyclohex-3-ene-1-carboxylate (25°C, mutant enzyme H232A); 147 s-1 for 5-enolpyruvoyl-6-hydroxy-2-succinyl-cyclohex-3-ene-1-carboxylate (25°C, wild-type enzyme); 167 s-1 for 5-enolpyruvoyl-6-hydroxy-2-succinyl-cyclohex-3-ene-1-carboxylate (pH 7.0, 37°C)
kcat/KM: 67 mM-1 s-1 for 2-succinyl-5-enolpyruvyl-6-hydroxy-3-cyclohexene-1-carboxylate (mutant H232A); 1500 mM-1 s-1 for 2-succinyl-5-enolpyruvyl-6-hydroxy-3-cyclohexene-1-carboxylate (mutant D210A at 25°C); 10000 mM-1 s-1 for 2-succinyl-5-enolpyruvyl-6-hydroxy-3-cyclohexene-1-carboxylate (mutant S86A at 25°C); 14000000 mM-1 s-1 for 2-succinyl-5-enolpyruvyl-6-hydroxy-3-cyclohexene-1-carboxylate (wild-type at 25°C); 20000000 mM-1 s-1 for 2-succinyl-5-enolpyruvyl-6-hydroxy-3-cyclohexene-1-carboxylate (wild-type at 37°C)
Function: physiological function (involved in menaquinone biosynthesis)
Variants: D210A (decreased activity); D210A (kcat/Km is 9091fold lower than wild-type value); H232A (decreased activity); H232A (kcat/Km is 208333fold lower than wild-type value); S86A (decreased activity); S86A (kcat/Km is 1498fold lower than wild-type value)
Subunits: monomer; monomer (1 * 25400)
Molecular weight: 25400 Da (gel filtration)
pH optimum: 7 (assay at)
Temperature optimum: 37 °C (assay at)
Purification: combination of Ni2+-affinity chromatography and size-exclusion chromatography
Names used: (1R,6R)-2-succinyl-6-hydroxy-2,4-cyclohexadiene-1-carboxylate synthase; MenH; SHCHC synthase; YfbB

Jiang, M.; Chen, X.; Wu, X.H.; Chen, M.; Wu, Y.D.; Guo, Z. Catalytic mechanism of SHCHC synthase in the menaquinone biosynthesis of Escherichia coli: identification and mutational analysis of the active site residues (2009), Biochemistry, 48, 6921-6931.
Organisms: Escherichia coli
Substrates and products: (1R,2S,5S,6S)-2-succinyl-5-enolpyruvyl-6-hydroxy-3-cyclohexene-1-carboxylate -> (1R,6R)-2-succinyl-6-hydroxy-2,4-cyclohexadiene-1-carboxylate + pyruvate
KM: 0.0086 mM for (1R,2S,5S,6S)-2-succinyl-5-enolpyruvyl-6-hydroxy-3-cyclohexene-1-carboxylate (H232A mutant protein); 0.01 mM for (1R,2S,5S,6S)-2-succinyl-5-enolpyruvyl-6-hydroxy-3-cyclohexene-1-carboxylate (wild-type protein); 0.014 mM for (1R,2S,5S,6S)-2-succinyl-5-enolpyruvyl-6-hydroxy-3-cyclohexene-1-carboxylate (Y85F mutant protein); 0.0194 mM for (1R,2S,5S,6S)-2-succinyl-5-enolpyruvyl-6-hydroxy-3-cyclohexene-1-carboxylate (K212A mutant protein); 0.0237 mM for (1R,2S,5S,6S)-2-succinyl-5-enolpyruvyl-6-hydroxy-3-cyclohexene-1-carboxylate (W147A mutant protein); 0.028 mM for (1R,2S,5S,6S)-2-succinyl-5-enolpyruvyl-6-hydroxy-3-cyclohexene-1-carboxylate (S86A mutant protein); 0.074 mM for (1R,2S,5S,6S)-2-succinyl-5-enolpyruvyl-6-hydroxy-3-cyclohexene-1-carboxylate (W147F mutant protein); 0.084 mM for (1R,2S,5S,6S)-2-succinyl-5-enolpyruvyl-6-hydroxy-3-cyclohexene-1-carboxylate (R124A mutant protein); 0.085 mM for (1R,2S,5S,6S)-2-succinyl-5-enolpyruvyl-6-hydroxy-3-cyclohexene-1-carboxylate (D128A mutant protein); 0.118 mM for (1R,2S,5S,6S)-2-succinyl-5-enolpyruvyl-6-hydroxy-3-cyclohexene-1-carboxylate (D210A mutant protein); 0.134 mM for (1R,2S,5S,6S)-2-succinyl-5-enolpyruvyl-6-hydroxy-3-cyclohexene-1-carboxylate (R168A mutant protein); 0.159 mM for (1R,2S,5S,6S)-2-succinyl-5-enolpyruvyl-6-hydroxy-3-cyclohexene-1-carboxylate (R90A mutant protein); 0.532 mM for (1R,2S,5S,6S)-2-succinyl-5-enolpyruvyl-6-hydroxy-3-cyclohexene-1-carboxylate (H232K mutant protein)
kcat: 0.00058 s-1 for (1R,2S,5S,6S)-2-succinyl-5-enolpyruvyl-6-hydroxy-3-cyclohexene-1-carboxylate (H232A mutant protein); 0.021 s-1 for (1R,2S,5S,6S)-2-succinyl-5-enolpyruvyl-6-hydroxy-3-cyclohexene-1-carboxylate (H232K mutant protein); 0.047 s-1 for (1R,2S,5S,6S)-2-succinyl-5-enolpyruvyl-6-hydroxy-3-cyclohexene-1-carboxylate (R90A mutant protein); 0.056 s-1 for (1R,2S,5S,6S)-2-succinyl-5-enolpyruvyl-6-hydroxy-3-cyclohexene-1-carboxylate (W147A mutant protein); 0.18 s-1 for (1R,2S,5S,6S)-2-succinyl-5-enolpyruvyl-6-hydroxy-3-cyclohexene-1-carboxylate (D210A mutant protein); 0.29 s-1 for (1R,2S,5S,6S)-2-succinyl-5-enolpyruvyl-6-hydroxy-3-cyclohexene-1-carboxylate (S86A mutant protein); 0.51 s-1 for (1R,2S,5S,6S)-2-succinyl-5-enolpyruvyl-6-hydroxy-3-cyclohexene-1-carboxylate (R124A mutant protein); 2.58 s-1 for (1R,2S,5S,6S)-2-succinyl-5-enolpyruvyl-6-hydroxy-3-cyclohexene-1-carboxylate (Y85F mutant protein); 2.9 s-1 for (1R,2S,5S,6S)-2-succinyl-5-enolpyruvyl-6-hydroxy-3-cyclohexene-1-carboxylate (R168A mutant protein); 15.4 s-1 for (1R,2S,5S,6S)-2-succinyl-5-enolpyruvyl-6-hydroxy-3-cyclohexene-1-carboxylate (W147F mutant protein); 41.5 s-1 for (1R,2S,5S,6S)-2-succinyl-5-enolpyruvyl-6-hydroxy-3-cyclohexene-1-carboxylate (K212A mutant protein); 115 s-1 for (1R,2S,5S,6S)-2-succinyl-5-enolpyruvyl-6-hydroxy-3-cyclohexene-1-carboxylate (D128A mutant protein); 147 s-1 for (1R,2S,5S,6S)-2-succinyl-5-enolpyruvyl-6-hydroxy-3-cyclohexene-1-carboxylate (wild-type protein)
kcat/KM: 0.0392 mM-1 s-1 for (1R,2S,5S,6S)-2-succinyl-5-enolpyruvyl-6-hydroxy-3-cyclohexene-1-carboxylate (H232K mutant protein); 0.067 mM-1 s-1 for (1R,2S,5S,6S)-2-succinyl-5-enolpyruvyl-6-hydroxy-3-cyclohexene-1-carboxylate (H232A mutant protein); 0.295 mM-1 s-1 for (1R,2S,5S,6S)-2-succinyl-5-enolpyruvyl-6-hydroxy-3-cyclohexene-1-carboxylate (R90A mutant protein); 1.5 mM-1 s-1 for (1R,2S,5S,6S)-2-succinyl-5-enolpyruvyl-6-hydroxy-3-cyclohexene-1-carboxylate (D210A mutant protein); 2.4 mM-1 s-1 for (1R,2S,5S,6S)-2-succinyl-5-enolpyruvyl-6-hydroxy-3-cyclohexene-1-carboxylate (W147A mutant protein); 6.1 mM-1 s-1 for (1R,2S,5S,6S)-2-succinyl-5-enolpyruvyl-6-hydroxy-3-cyclohexene-1-carboxylate (R124A mutant protein); 10 mM-1 s-1 for (1R,2S,5S,6S)-2-succinyl-5-enolpyruvyl-6-hydroxy-3-cyclohexene-1-carboxylate (S86A mutant protein); 15 mM-1 s-1 for (1R,2S,5S,6S)-2-succinyl-5-enolpyruvyl-6-hydroxy-3-cyclohexene-1-carboxylate (R168A mutant protein); 180 mM-1 s-1 for (1R,2S,5S,6S)-2-succinyl-5-enolpyruvyl-6-hydroxy-3-cyclohexene-1-carboxylate (Y85F mutant protein); 220 mM-1 s-1 for (1R,2S,5S,6S)-2-succinyl-5-enolpyruvyl-6-hydroxy-3-cyclohexene-1-carboxylate (W147F mutant protein); 1400 mM-1 s-1 for (1R,2S,5S,6S)-2-succinyl-5-enolpyruvyl-6-hydroxy-3-cyclohexene-1-carboxylate (D128A mutant protein); 2200 mM-1 s-1 for (1R,2S,5S,6S)-2-succinyl-5-enolpyruvyl-6-hydroxy-3-cyclohexene-1-carboxylate (K212A mutant protein); 14000 mM-1 s-1 for (1R,2S,5S,6S)-2-succinyl-5-enolpyruvyl-6-hydroxy-3-cyclohexene-1-carboxylate (wild-type protein)
Variants: D128A (conserved among MenH proteins); D210A (part of the catalytically essential triad); H232A (part of the catalytically essential triad); H232K (part of the catalytically essential triad); K212A (conserved among MenH proteins); R124A (conserved among MenH proteins); R168A (conserved among MenH proteins); R90A (conserved among MenH proteins); S86A (part of the catalytically essential triad); W147A (conserved among MenH proteins); W147F (conserved among MenH proteins); Y85F (conserved among MenH proteins)
Cloning: expressed in Escherichia coli BL21(DE3)
Purification: immobilized metal ion affinity chromatography, gel filtration
Names used: (1R,6R)-2-succinyl-6-hydroxy-2,4-cyclohexadiene-1-carboxylate synthase; MenH; SHCHC

Dawson, A.; Fyfe, P.; Gillet, F.; Hunter, W. Exploiting the high-resolution crystal structure of Staphylococcus aureus MenH to gain insight into enzyme activity (2011), BMC Struct. Biol., 11, 19.
Organisms: Staphylococcus aureus
Protein: A0A0H2WW38
Crystal structure: to 2 A resolution. The overall basic active site displays pronounced hydrophobic character on one side and these properties complement those of the substrate. A complex network of hydrogen bonds involving well-ordered water molecules serves to position key residues participating in the recognition of substrate and subsequent catalysis. Proton shuttle mechanism, reliant on a catalytic triad consisting of Ser89, Asp216 and His243. The reaction is initiated by proton abstraction from the substrate by an activated Ser89. The propensity to form a conjugated system provides the driving force for pyruvate elimination. During the elimination, a methylene group is converted to a methyl and probybly His243 provides a proton, previously acquired from Ser89 for reduction. A conformational change of the protonated His243 may be encouraged by the presence of an anionic intermediate in the active site
Cloning: expression in Escherichia coli
Names used: MenH

Sun, Y.; Yin, S.; Feng, Y.; Li, J.; Zhou, J.; Liu, C.; Zhu, G.; Guo, Z. Molecular basis of the general base catalysis of an alpha/beta-hydrolase catalytic triad (2014), J. Biol. Chem., 289, 15867-15879.
Organisms: Escherichia coli
Protein: menH (P37355)
Reaction and mechanism: 5-enolpyruvoyl-6-hydroxy-2-succinylcyclohex-3-ene-1-carboxylate = (1R,6R)-6-hydroxy-2-succinylcyclohexa-2,4-diene-1-carboxylate + pyruvate (the nucleophilicity of the catalyitc serine-histidine-aspartate triad is shielded and its catalytic role is limited to being a specific general base by an open-closed conformational change. The enzyme adopts an open conformation without a functional triad in its ligand-free form and a closed conformation with a fully functional catalytic triad in the presence of its reaction product. The open-to-closed conformational transition involves movement of half of the alpha-helical cap domain, which causes extensive structural changes in the apha/beta-domain and forces the side chainof the triad histidine to adopt an energetically disfavored gauche conformation to form the functional triad. The inactive open conformation without a triad prevails in ligand-free solution and is converted to the closed conformation with a properly formed triad by the reaction product)
Substrates and products: (1R,2S,5S,6S)-2-succinyl-5-enolpyruvyl-6-hydroxy-3-cyclohexene-1-carboxylate -> (1R,6R)-2-succinyl-6-hydroxy-2,4-cyclohexadiene-1-carboxylate + pyruvate
KM: 0.013 mM for (1R,2S,5S,6S)-2-succinyl-5-enolpyruvyl-6-hydroxy-3-cyclohexene-1-carboxylate (wild-type, pH 7.0, temperature not specified in the publication); 0.036 mM for (1R,2S,5S,6S)-2-succinyl-5-enolpyruvyl-6-hydroxy-3-cyclohexene-1-carboxylate (mutant Y148F, pH 7.0, temperature not specified in the publication); 0.05 mM for (1R,2S,5S,6S)-2-succinyl-5-enolpyruvyl-6-hydroxy-3-cyclohexene-1-carboxylate (mutant Y148A, pH 7.0, temperature not specified in the publication); 0.07 mM for (1R,2S,5S,6S)-2-succinyl-5-enolpyruvyl-6-hydroxy-3-cyclohexene-1-carboxylate (mutant F153A, pH 7.0, temperature not specified in the publication); 0.16 mM for (1R,2S,5S,6S)-2-succinyl-5-enolpyruvyl-6-hydroxy-3-cyclohexene-1-carboxylate (mutant V152G, pH 7.0, temperature not specified in the publication); 0.3 mM for (1R,2S,5S,6S)-2-succinyl-5-enolpyruvyl-6-hydroxy-3-cyclohexene-1-carboxylate (mutant V152A, pH 7.0, temperature not specified in the publication)
kcat: 0.13 s-1 for (1R,2S,5S,6S)-2-succinyl-5-enolpyruvyl-6-hydroxy-3-cyclohexene-1-carboxylate (mutant V152A, pH 7.0, temperature not specified in the publication); 0.13 s-1 for (1R,2S,5S,6S)-2-succinyl-5-enolpyruvyl-6-hydroxy-3-cyclohexene-1-carboxylate (mutant Y148A, pH 7.0, temperature not specified in the publication); 0.2 s-1 for (1R,2S,5S,6S)-2-succinyl-5-enolpyruvyl-6-hydroxy-3-cyclohexene-1-carboxylate (mutant V152G, pH 7.0, temperature not specified in the publication); 0.58 s-1 for (1R,2S,5S,6S)-2-succinyl-5-enolpyruvyl-6-hydroxy-3-cyclohexene-1-carboxylate (mutant Y148F, pH 7.0, temperature not specified in the publication); 3.33 s-1 for (1R,2S,5S,6S)-2-succinyl-5-enolpyruvyl-6-hydroxy-3-cyclohexene-1-carboxylate (mutant F153A, pH 7.0, temperature not specified in the publication); 8.5 s-1 for (1R,2S,5S,6S)-2-succinyl-5-enolpyruvyl-6-hydroxy-3-cyclohexene-1-carboxylate (wild-type, pH 7.0, temperature not specified in the publication)
kcat/KM: 0.43 mM-1 s-1 for (1R,2S,5S,6S)-2-succinyl-5-enolpyruvyl-6-hydroxy-3-cyclohexene-1-carboxylate (mutant V152A, pH 7.0, temperature not specified in the publication); 1.2 mM-1 s-1 for (1R,2S,5S,6S)-2-succinyl-5-enolpyruvyl-6-hydroxy-3-cyclohexene-1-carboxylate (mutant V152G, pH 7.0, temperature not specified in the publication); 2.7 mM-1 s-1 for (1R,2S,5S,6S)-2-succinyl-5-enolpyruvyl-6-hydroxy-3-cyclohexene-1-carboxylate (mutant Y148A, pH 7.0, temperature not specified in the publication); 16.3 mM-1 s-1 for (1R,2S,5S,6S)-2-succinyl-5-enolpyruvyl-6-hydroxy-3-cyclohexene-1-carboxylate (mutant Y148F, pH 7.0, temperature not specified in the publication); 48 mM-1 s-1 for (1R,2S,5S,6S)-2-succinyl-5-enolpyruvyl-6-hydroxy-3-cyclohexene-1-carboxylate (mutant F153A, pH 7.0, temperature not specified in the publication); 533 mM-1 s-1 for (1R,2S,5S,6S)-2-succinyl-5-enolpyruvyl-6-hydroxy-3-cyclohexene-1-carboxylate (wild-type, pH 7.0, temperature not specified in the publication)
Variants: F153A (residue involved in open-closed transition, mutation leads to large decrease in enzymatic activity); V152A (residue involved in open-closed transition, mutation leads to large decrease in enzymatic activity); V152G (residue involved in open-closed transition, mutation leads to large decrease in enzymatic activity); V152G/F153A (inactive); W147A/Y148A (inactive); Y148A (residue involved in open-closed transition, mutation leads to large decrease in enzymatic activity); Y148F (residue involved in open-closed transition, mutation leads to large decrease in enzymatic activity)
Crystal structure: to 1.45 A resolution. The nucleophilicity of the catalytic serine-histidine-aspartate triad is shielded and its catalytic role is limited to being a specific general base by an open-closed conformational change
Names used: MenH

Johnston, J.M.; Jiang, M.; Guo, Z.; Baker, E.N. Crystal structures of E. coli native MenH and two active site mutants (2013), PLoS ONE, 8, e61325.
Organisms: Escherichia coli
Protein: menH (P37355)
Crystal structure: native enzyme to 2.75 A resolution, together with the structures of the active site mutant proteins Tyr85Phe and Arg124Ala, both at 2.5 A resolution. The enzyme has the predicted alpha/beta hydrolase fold with its core alpha/beta domain capped by a helical lid. The active site, a long groove beneath the cap, contains a number of conserved basic residues and is found to bind exogeneous anions, modeled as sulfate and chloride, in all three crystal structures. The bound anions may mark the binding sites for anionic groups on the substrate